# ERBB2
Organism: Homo sapiens
Identifier: P04626
Protein name: Receptor tyrosine-protein kinase erbB-2

Regulation collected from pathway and interaction resources:
1. ERBB2 (Receptor tyrosine-protein kinase erbB-2) activates (majority of sources) or inhibits ERBB2 [BioGRID, CancerCellMap, DIP, HINT, HPRD, HPRD-phos, IntAct, Kinexus, Lit-BM-17, NetPath, PhosphoSite, SIGNOR, SPIKE, dbPTM, iPTMnet, phosphoELM; PMID 19077306, 7907421, 11331299, 17148612, 21203579, 22733765, 11526509, 15093539, 16843263, 18178548, 21454582, 21480528, 21680730, 22003817, 24095059, 25315821, 25633808, 26585403, 29063258, 30898150, 35149586, 8665853, 8816440, 11500516, 12354693, 1706616, 17389395, 17426253, 10372802, 19650109, 21255571, 23436906, 11940572, 15156151, 15695410, 16729043, 17081983, 14576349, 19060928, 10744756, 18945363, 10910043, 11157014, 11238891, 12386815, 12551896, 12748185, 17030621, 17525746, 18332126, 19239686, 19525980, 21840311, 27134172, 27345410, 28639750, 9516479, 9637788, 17554007]
2. EGFR (Epidermal growth factor receptor) activates ERBB2 [BEL-Large-Corpus, BioGRID, Cellinker, Cui2007, HINT, HPRD, HPRD-phos, IntAct, KEGG, Li2012, Lit-BM-17, NetPath, PhosphoPoint, PhosphoSite, RLIMS-P, SIGNOR, SPIKE, Wang, iPTMnet, phosphoELM; PMID 16207817, 21044682, 20471394, 10572067, 11526509, 15657067, 16516204, 16843263, 17148612, 21203579, 21278786, 23866081, 24189400, 25315821, 30898150, 36781849, 9461599, 11500516, 12354693, 1706616, 17389395, 17426253, 11500850, 19650109, 23436906, 24557338, 25241761, 17081983, 11408594, 17307140, 17486068, 18803307, 19060928, 20211985, 10233167, 15951569, 24355130, 11279155, 12648464, 16713569]
3. HSP90AA1 (Heat shock protein HSP 90-alpha) acts on ERBB2 [BioGRID, CellTalkDB, Cellinker, HINT, HPRD, IntAct, Lit-BM-17, Reactome; PMID 11071886, 16144943, 18655187, 32196115, 15632176, 23995768, 24658140, 20558745, 25036637, 12006493, 17239458, 20159553, 21503962, 22315411, 22939624, 24189400, 26804907]
4. PRKCA (Protein kinase C alpha type) inhibits ERBB2 [ACSN, Kinexus, PhosphoSite, iPTMnet, phosphoELM; PMID 11313945, 11447289, 11940581, 12040186, 12845332, 14585353, 15567848, 16488589, 17496910, 19568798, 19615955, 21386996, 6321473, 8321321, 9855018]
5. PRKCB (Protein kinase C beta type) inhibits ERBB2 [ACSN, NetworKIN; PMID 11313945, 11447289, 11940581, 12040186, 12845332, 14585353, 15567848, 16488589, 17496910, 19568798, 19615955, 21386996, 6321473, 8321321, 17570479]
6. GRB7 (Growth factor receptor-bound protein 7) acts on ERBB2 [BioGRID, Cellinker, DOMINO, ELM, HINT, HPRD, IntAct, LMPID, Lit-BM-17, SPIKE, Wang; PMID 9079677, 11809769, 16273093, 11500516, 12975581, 15930003, 12061724, 22702899, 22973453, 7907978, 17875712, 12853971]
7. PIK3R1 (Phosphatidylinositol 3-kinase regulatory subunit alpha) acts on ERBB2 [Cellinker, DOMINO, HINT, HPRD, IntAct, Lit-BM-17, NetPath, SPIKE; PMID 15632176, 16273093, 16843263, 21075308, 22973453, 1351056, 9756944, 11331299, 15680399, 17145710]
8. SRC (Proto-oncogene tyrosine-protein kinase Src) activates ERBB2 [Cellinker, HINT, HPRD, IntAct, PhosphoSite, REACH, SIGNOR, Sparser, Wang; PMID 22279592, 11940572, 19372587, 21075308, 22973453, 7797556, 7542762, 11250711, 30884851, 26114632]
9. NRG1 (Pro-neuregulin-1, membrane-bound isoform) activates ERBB2 [CellTalkDB, DLRP, Fantom5, HPMR, REACH, Ramilowski2015, SIGNOR, SPIKE, SignaLink3, Wang, cellsignal.com, connectomeDB2020, iTALK; PMID 1350381, 751, 19293191, 7514177, 14737100, 23331499, 9275162]
10. PTPN11 (Tyrosine-protein phosphatase non-receptor type 11) inhibits ERBB2 [DOMINO, HINT, HPRD, IntAct, Lit-BM-17, SIGNOR, SPIKE, Wang; PMID 16273093, 22973453, 28065597, 16729043, 35512704, 9756944, 32024694]
11. CBL (E3 ubiquitin-protein ligase CBL) inhibits ERBB2 [ACSN, HINT, REACH, SIGNOR; PMID 10514377, 17635922, 12574167, 25081058, 25102001, 20332299]
12. FOS (Protein c-Fos) acts on ERBB2 [ACSN; PMID 11274345, 12738796, 16393692, 17439715, 18039929, 8545107]
13. EGF (Pro-epidermal growth factor) activates ERBB2 [CellCall, CellTalkDB, EMBRACE, Fantom5, HPRD, KEGG, Ramilowski2015, Reactome, SIGNOR, STRING, SignaLink3, Sparser, Wang, connectomeDB2020, iTALK; PMID 12093292, 15748904, 34025398, 11279155, 23331499]
14. HSP90AB1 (Heat shock protein HSP 90-beta) acts on ERBB2 [Cellinker, HINT, IntAct, Lit-BM-17; PMID 15632176, 20650008, 36279628, 22939624, 24189400]
15. LRIG1 (Leucine-rich repeats and immunoglobulin-like domains protein 1) activates (majority of sources) or inhibits ERBB2 [HINT, IntAct, SIGNOR, SignaLink3; PMID 15282549, 15345710, 23723069, 16123311, 23331499]
16. MUC4 (Mucin-4) acts on ERBB2 [HPRD, Sparser; PMID 11598901, 11687512, 12434309, 12732353, 20348949]
17. STUB1 (E3 ubiquitin-protein ligase CHIP) inhibits ERBB2 [Cellinker, HINT, HPRD, SIGNOR; PMID 21710689, 12239347, 12574167, 17239458, 17875712]
18. ERRFI1 (ERBB receptor feedback inhibitor 1) inhibits ERBB2 [HPRD, IntAct, Lit-BM-17, SIGNOR; PMID 11003669, 25640309, 24189400, 18046415]
19. PTK2 (Focal adhesion kinase 1) acts on ERBB2 [HPRD, Lit-BM-17, PhosphoPoint, SPIKE; PMID 11807823, 12600989, 25241761, 16713569]
20. ABL1 (Tyrosine-protein kinase ABL1) acts on ERBB2 [DOMINO, HINT, PhosphoPoint, SPIKE; PMID 16273093, 19275932, 22973453]
21. ABL2 (Tyrosine-protein kinase ABL2) acts on ERBB2 [DOMINO, HINT, PhosphoPoint, SPIKE; PMID 16273093, 19275932, 22973453]
22. ACP3 (Prostatic acid phosphatase) acts on ERBB2 [DEPOD, HPRD, HPRD-phos; PMID 11067847, 9705354, 10851066]
23. BTC (Probetacellulin) acts on ERBB2 [CellTalkDB, Fantom5, HPRD, REACH, Ramilowski2015, Reactome, Sparser, cellsignal.com, connectomeDB2020, iTALK; PMID 9662041, 15163624, 24440602]
24. CDC37 (Hsp90 co-chaperone Cdc37) acts on ERBB2 [Cellinker, IntAct, Lit-BM-17; PMID 15632176, 25036637, 24189400]
25. FYN (Tyrosine-protein kinase Fyn) acts on ERBB2 [Lit-BM-17, PhosphoSite, REACH; PMID 24815698, 16785428, 21499296]
26. PRKG2 (cGMP-dependent protein kinase 2) acts on ERBB2 [PhosphoSite, iPTMnet; PMID 26676300, 8702975, 9855018]
27. PTPN12 (Tyrosine-protein phosphatase non-receptor type 12) inhibits ERBB2 [HINT, Lit-BM-17, SIGNOR, SPIKE; PMID 21376233, 19167335, 29330094]
28. AREG (Amphiregulin) activates ERBB2 [SIGNOR, SignaLink3; PMID 7679104, 23331499]
29. BLK (Tyrosine-protein kinase Blk) acts on ERBB2 [DOMINO, HINT, PhosphoPoint, SPIKE; PMID 16273093, 22973453]
30. CDK5 (Cyclin-dependent kinase 5) activates ERBB2 [SIGNOR, Sparser, iPTMnet; PMID 12824184, 26509276]
31. EFNB1 (Ephrin-B1) acts on ERBB2 [CellTalkDB, Cellinker, EMBRACE, Fantom5, HINT, ICELLNET, IntAct, Ramilowski2015, STRING, connectomeDB2020, iTALK; PMID 22279592, 33961781]
32. FER (Tyrosine-protein kinase Fer) acts on ERBB2 [DOMINO, HINT, PhosphoPoint, SPIKE; PMID 16273093, 22973453]
33. FGR (Tyrosine-protein kinase Fgr) acts on ERBB2 [DOMINO, HINT, PhosphoPoint, SPIKE; PMID 16273093, 22973453]
34. HBEGF (Proheparin-binding EGF-like growth factor) acts on ERBB2 [CellPhoneDB, CellTalkDB, EMBRACE, Fantom5, ICELLNET, Ramilowski2015, Reactome, STRING, connectomeDB2020, iTALK; PMID 12958167, 12621152]
35. HSP90B1 (Endoplasmin) acts on ERBB2 [BioGRID, CellTalkDB, Fantom5, HPRD, iTALK; PMID 8617772, 32196115]
36. IL6ST (Interleukin-6 receptor subunit beta) acts on ERBB2 [Cellinker, HPRD, NetPath, SPIKE, Wang; PMID 11821958, 9590694]
37. JAK2 (Tyrosine-protein kinase JAK2) activates ERBB2 [HPRD, SIGNOR; PMID 11940572, 10938266]
38. MAPK3 (Mitogen-activated protein kinase 3) acts on ERBB2 [PhosphoSite; PMID 28632938, 30115691]
39. PRKACA (cAMP-dependent protein kinase catalytic subunit alpha) activates ERBB2 [Kinexus, NCI-PID, PhosphoSite, SIGNOR, Wang, iPTMnet, phosphoELM; PMID 9855018, 18799465]
40. PTPN18 (Tyrosine-protein phosphatase non-receptor type 18) inhibits ERBB2 [HINT, HPRD, Lit-BM-17, Reactome, SIGNOR; PMID 25081058, 14660651]
41. PTPRG (Receptor-type tyrosine-protein phosphatase gamma) activates ERBB2 [SIGNOR, SPIKE; PMID 25624455, 19167335]
42. TGFA (Protransforming growth factor alpha) activates ERBB2 [CellCall, CellTalkDB, EMBRACE, Fantom5, HPRD, ICELLNET, KEGG, REACH, Ramilowski2015, SPIKE, STRING, Wang, connectomeDB2020, iTALK; PMID 10918572, 16843263]
43. UBA52 (Ubiquitin-ribosomal protein eL40 fusion protein) acts on ERBB2 [Fantom5, HINT, Reactome, iTALK; PMID 19218427, 19933325]
44. ADAM10 (Disintegrin and metalloproteinase domain-containing protein 10) activates ERBB2 [SIGNOR; PMID 26284334]
45. BDNF (Neurotrophic factor BDNF precursor form) acts on ERBB2 [CellCall, Cellinker; PMID 28446206]
46. CAMK2A (Calcium/calmodulin-dependent protein kinase type II subunit alpha) acts on ERBB2 [Kinexus, PhosphoPoint, PhosphoSite, iPTMnet, phosphoELM; PMID 8700533]
47. CPNE3 (Copine-3) acts on ERBB2 [Cellinker; PMID 20010870]
48. DNAJA3 (DnaJ homolog subfamily A member 3, mitochondrial) acts on ERBB2 [Cellinker; PMID 21710689]
49. DUSP3 (Dual specificity protein phosphatase 3) inhibits ERBB2 [DEPOD, SIGNOR; PMID 21262974]
50. DYM (Dymeclin) acts on ERBB2 [Cellinker; PMID 10702370]
51. ELAVL1 (ELAV-like protein 1) activates ERBB2 [SPIKE; PMID 18644987]
52. EREG (Proepiregulin) acts on ERBB2 [CellCall, CellTalkDB, Fantom5, Reactome, STRING, iTALK; PMID 32196115]
53. ETV5 (ETS translocation variant 5) acts on ERBB2 [Cellinker; PMID 27029001]
54. GDF15 (Growth/differentiation factor 15) activates ERBB2 [CA1, Cui2007, Wang; PMID 6328316]
55. HLA-A (HLA class I histocompatibility antigen, A alpha chain) acts on ERBB2 [CellTalkDB, Fantom5, HINT, HPRD, Ramilowski2015, STRING, connectomeDB2020, iTALK; PMID 10593938]
56. HLA-B (HLA class I histocompatibility antigen, B alpha chain) acts on ERBB2 [Ramilowski2015; PMID 10593938]
57. HLA-C (HLA class I histocompatibility antigen, C alpha chain) acts on ERBB2 [Ramilowski2015; PMID 10593938]
58. HLA-G (HLA class I histocompatibility antigen, alpha chain G) acts on ERBB2 [Ramilowski2015; PMID 10593938]
59. HRG (Histidine-rich glycoprotein) acts on ERBB2 [CellTalkDB; PMID 10559227]
60. L1CAM (Neural cell adhesion molecule L1) acts on ERBB2 [CellTalkDB, Fantom5, Ramilowski2015, STRING, connectomeDB2020, iTALK; PMID 22815787]
61. MET (Hepatocyte growth factor receptor) acts on ERBB2 [Cellinker; PMID 28536399]
62. NGF (Beta-nerve growth factor) acts on ERBB2 [CellCall, Cellinker; PMID 12181354]
63. NRG2 (Pro-neuregulin-2, membrane-bound isoform) acts on ERBB2 [CellTalkDB, Fantom5, Reactome, STRING, cellsignal.com, iTALK; PMID 32196115]
64. NRG3 (Pro-neuregulin-3, membrane-bound isoform) acts on ERBB2 [CellTalkDB, cellsignal.com; PMID 9772300]
65. NRG4 (Pro-neuregulin-4, membrane-bound isoform) acts on ERBB2 [CellTalkDB, EMBRACE, Fantom5, Reactome, STRING, iTALK; PMID 32196115]
66. PAK1 (Serine/threonine-protein kinase PAK 1) acts on ERBB2 [HPRD, PhosphoPoint; PMID 9774445]
67. PEPD (Xaa-Pro dipeptidase) acts on ERBB2 [Cellinker; PMID 24810047]
68. PICK1 (PRKCA-binding protein) acts on ERBB2 [HPRD, PDZBase; PMID 11278603]
69. PLXNB1 (Plexin-B1) acts on ERBB2 [Cellinker; PMID 15210733]
70. PRL (Prolactin) acts on ERBB2 [Cellinker; PMID 22270933]
71. PTPN13 (Tyrosine-protein phosphatase non-receptor type 13) inhibits ERBB2 [SIGNOR, Wang; PMID 19734941]
72. PTPN9 (Tyrosine-protein phosphatase non-receptor type 9) inhibits ERBB2 [DEPOD, SIGNOR; PMID 20335174]
73. PTPRO (Receptor-type tyrosine-protein phosphatase O) inhibits ERBB2 [Cellinker, SIGNOR; PMID 27345410]
74. S100A4 (Protein S100-A4) acts on ERBB2 [CellTalkDB; PMID 30083275]
75. SEMA4D (Semaphorin-4D) acts on ERBB2 [CellTalkDB, EMBRACE, Fantom5, REACH, RLIMS-P, Ramilowski2015, Reactome, STRING, connectomeDB2020, iTALK; PMID 15210733]
76. UBB (Polyubiquitin-B) acts on ERBB2 [HPRD, Reactome; PMID 12239347]
77. Signalling regulators without a cited paper, each activates ERBB2: ADAM17, CXCR4, FOXM1, GP2, HLA-E, IGF1, INS, PDGFA, PDGFB, PDGFC, PDGFD, PGF, RNF41, TFAP2A, TGFB1, VEGFA, VEGFB, VEGFC, VEGFD [Wang]; HGF [CellCall, Wang]
78. Signalling regulators without a cited paper, each inhibits ERBB2: ETV4, FASN, FOXP3, IFNG, MAX, MYC, SOD2 [Wang]
79. Signalling regulators without a cited paper, each acts on ERBB2: MAPK1, YES1 [PhosphoSite]; PRKAA1 [PhosphoSite, iPTMnet]; RPS27A, UBC [Reactome]; TP53RK [PhosphoPoint]
80. TFAP2A (Transcription factor AP-2-alpha) induces transcription of ERBB2 [ARACNe-GTEx, ExTRI, NTNU.Curated, RegNetwork, TFactS, TRED, TRRUST, DoRothEA confidence A; PMID 10645007, 10698518, 11485026, 12942124, 15870067, 16108032, 18177484, 18218085, 19906305, 22577344, 7846046, 9850080]
81. ETV4 (ETS translocation variant 4) represses transcription of ERBB2 [ExTRI, GEREDB, JASPAR, NTNU.Curated, ReMap, RegNetwork, TRED, TRRUST, DoRothEA confidence A; PMID 10655108, 11175365, 11774202, 15235125, 15461591, 16406575, 16632435, 16786139, 17168666, 18409049, 7914192]
82. TFAP2C (Transcription factor AP-2 gamma) induces transcription of ERBB2 [ExTRI, GEREDB, NTNU.Curated, PAZAR, TRRUST, DoRothEA confidence A; PMID 10645007, 11485026, 18218085, 19906305, 20629094]
83. AR (Androgen receptor) induces transcription of ERBB2 [ExTRI, TRRUST, DoRothEA confidence D; PMID 15833875, 19318561, 21613411, 21741601]
84. YBX1 (Y-box-binding protein 1) induces transcription of ERBB2 [ExTRI, TRRUST, DoRothEA confidence D; PMID 16651443, 19648825, 20838384]
85. YY1 (Transcriptional repressor protein YY1) induces transcription of ERBB2 [ExTRI, GEREDB, NTNU.Curated, TFactS, TRRUST, DoRothEA confidence A; PMID 15870067, 18218085, 19435870]
86. ELF1 (ETS-related transcription factor Elf-1) induces transcription of ERBB2 [ExTRI, TRRUST, DoRothEA confidence D; PMID 11175365, 7914192]
87. JUN (Transcription factor Jun) induces transcription of ERBB2 [ExTRI, GEREDB, NTNU.Curated; PMID 16786139, 21384344]
88. MYB (Transcriptional activator Myb) induces transcription of ERBB2 [ExTRI, RegNetwork, TRED, TRRUST, DoRothEA confidence A; PMID 2577338, 7721862]
89. NCOA3 (Nuclear receptor coactivator 3) induces transcription of ERBB2 [ExTRI, TRRUST, DoRothEA confidence D; PMID 10991938, 19005469]
90. PA2G4 (Proliferation-associated protein 2G4) represses transcription of ERBB2 [NTNU.Curated; PMID 20379846, 23242156]
91. PAX2 (Paired box protein Pax-2) represses transcription of ERBB2 [ExTRI, NTNU.Curated, TRRUST, DoRothEA confidence D; PMID 10991938, 19005469]
92. PGR (Progesterone receptor) represses transcription of ERBB2 [GEREDB, TRRUST, DoRothEA confidence D; PMID 15917412, 18483177]
93. SP1 (Transcription factor Sp1) induces transcription of ERBB2 [ExTRI, TRRUST, DoRothEA confidence D; PMID 12802284, 22553354]
94. TFAP2B (Transcription factor AP-2-beta) induces transcription of ERBB2 [ExTRI, GEREDB, NTNU.Curated, TRRUST, DoRothEA confidence D; PMID 10645007, 11485026]
95. ATF1 (Cyclic AMP-dependent transcription factor ATF-1) induces transcription of ERBB2 [RegNetwork, TRED, TRRUST, DoRothEA confidence A; PMID 10698518]
96. ATF7 (Cyclic AMP-dependent transcription factor ATF-7) induces transcription of ERBB2 [TRRUST, DoRothEA confidence D; PMID 10698518]
97. CREB1 (Cyclic AMP-responsive element-binding protein 1) induces transcription of ERBB2 [RegNetwork, TRED, TRRUST, DoRothEA confidence A; PMID 10698518]
98. DENND4A (C-myc promoter-binding protein) represses transcription of ERBB2 [TRRUST; PMID 23421821]
99. DTX1 (E3 ubiquitin-protein ligase DTX1) induces transcription of ERBB2 [SIGNOR; PMID 16554461]
100. ELK1 (ETS domain-containing protein Elk-1) induces transcription of ERBB2 [JASPAR, RegNetwork, TRED, TRRUST, DoRothEA confidence A; PMID 7914192]
101. EP300 (Histone acetyltransferase p300) induces transcription of ERBB2 [TRRUST; PMID 9045619]
102. ETS1 (Protein C-ets-1) induces transcription of ERBB2 [ExTRI, NTNU.Curated, RegNetwork, TRED, DoRothEA confidence D; PMID 15461591]
103. ETV1 (ETS translocation variant 1) induces transcription of ERBB2 [ExTRI, NTNU.Curated; PMID 12112028]
104. FOXM1 (Forkhead box protein M1) induces transcription of ERBB2 [ExTRI, GEREDB, NTNU.Curated; PMID 18254960]
105. FOXP3 (Forkhead box protein P3) represses transcription of ERBB2 [ExTRI, NTNU.Curated, TRRUST, DoRothEA confidence D; PMID 17570480]
106. GABPA (GA-binding protein alpha chain) induces transcription of ERBB2 [JASPAR, TRRUST, DoRothEA confidence C; PMID 7914192]
107. GATA4 (Transcription factor GATA-4) represses transcription of ERBB2 [DoRothEA-A, ExTRI, HTRI, HTRIdb, TRRUST, DoRothEA confidence A; PMID 19276186]
108. JUND (Transcription factor JunD) induces transcription of ERBB2 [TRRUST, DoRothEA confidence D; PMID 10698518]
109. NOTCH1 (Neurogenic locus notch homolog protein 1) induces transcription of ERBB2 [KEGG, SIGNOR; PMID 16554461]
110. PURA (Transcriptional activator protein Pur-alpha) induces transcription of ERBB2 [ExTRI, TRRUST, DoRothEA confidence D; PMID 22899247]
111. SP3 (Transcription factor Sp3) induces transcription of ERBB2 [TRRUST, DoRothEA confidence D; PMID 22553354]
112. SP4 (Transcription factor Sp4) induces transcription of ERBB2 [ReMap, TRRUST, DoRothEA confidence A; PMID 22553354]
113. VDR (Vitamin D3 receptor) induces transcription of ERBB2 [GEREDB, TRRUST, DoRothEA confidence D; PMID 10765127]
114. XRCC5 (DNA repair protein Ku80) regulates transcription of ERBB2 [TRRUST; PMID 22899247]
115. XRCC6 (DNA repair protein Ku70) regulates transcription of ERBB2 [TRRUST; PMID 22899247]
116. hsa-miR-125b targets the mRNA of ERBB2 [miR2Disease, miRTarBase, miRecords; PMID 17110380, 19825990, 20864407, 22460089, 25388283, 25833836, 26544868, 26966351]
117. hsa-miR-331 targets the mRNA of ERBB2 [miRTarBase, miRecords; PMID 20864407, 24148764, 24775712, 26718987, 19584056]
118. hsa-miR-125a targets the mRNA of ERBB2 [miR2Disease, miRTarBase, miRecords; PMID 17110380, 21220473, 23519125, 25833836]
119. hsa-miR-193a-5p targets the mRNA of ERBB2 [miRTarBase; PMID 24148764, 27203740]
120. hsa-miR-199a-5p targets the mRNA of ERBB2 [miRTarBase; PMID 23146892, 23437196]
121. hsa-miR-205-5p targets the mRNA of ERBB2 [miRTarBase; PMID 21787752, 26181203]
122. hsa-miR-130b-3p targets the mRNA of ERBB2 [miRTarBase; PMID 26316103]
123. hsa-miR-134-5p targets the mRNA of ERBB2 [miRTarBase; PMID 24148764]
124. hsa-miR-146a-3p targets the mRNA of ERBB2 [miRTarBase; PMID 33447879]
125. hsa-miR-193;hsa-miR-193a targets the mRNA of ERBB2 [miRTarBase; PMID 24148764]
126. hsa-miR-199b-5p targets the mRNA of ERBB2 [miRTarBase; PMID 23296799]
127. hsa-miR-21 targets the mRNA of ERBB2 [miRTarBase; PMID 19419954]
128. hsa-miR-25-3p targets the mRNA of ERBB2 [miRTarBase; PMID 25043310]
129. hsa-miR-449c-5p targets the mRNA of ERBB2 [miRTarBase; PMID 38351535]
130. hsa-miR-453 targets the mRNA of ERBB2 [miRTarBase; PMID 24148764]
131. hsa-miR-4680-3p targets the mRNA of ERBB2 [miRTarBase; PMID 38191190]
132. hsa-miR-541-3p targets the mRNA of ERBB2 [miRTarBase; PMID 24148764]
133. hsa-miR-548d targets the mRNA of ERBB2 [miR2Disease, miRTarBase, miRecords; PMID 19486885]
134. hsa-miR-552-3p targets the mRNA of ERBB2 [miRTarBase; PMID 24148764]
135. hsa-miR-559 targets the mRNA of ERBB2 [miR2Disease, miRTarBase, miRecords; PMID 19486885]
136. 10458325 inhibits ERBB2 [SIGNOR; PMID 22722787]
137. 24756910 inhibits ERBB2 [SIGNOR; PMID 20143778]
138. 71748056 inhibits ERBB2 [SIGNOR; PMID 24556163]
139. Small molecules without a cited paper, each acts on ERBB2: 10184653, 104741, 11354606, 11511120, 11626560, 123631, 135565082, 148124, 176870, 208908, 2187, 23642301, 23725625, 24821094, 25227436, 2708, 2733526, 3062316, 3081361, 36314, 3902, 4033, 41867, 44631912, 448537, 449171, 46220502, 51039094, 5284616, 5311, 5330286, 5352062, 56649450, 60198, 60750, 60838, 60953, 6256, 6442177, 6445540, 71496458, 9915743 [CancerDrugsDB]
140. Phosphorylation at Thr686 by PRKACA [KEA, NCI-PID, PhosphoSite, SIGNOR, phosphoELM; PMID 9855018, 18799465]; PRKCA [KEA, PhosphoSite, phosphoELM; PMID 9855018]; PRKG2 [PhosphoSite]
141. Phosphorylation at Thr701 by MAPK3 [PhosphoSite]; MAPK1 [PhosphoSite]
142. Dephosphorylation at Tyr877 by DUSP3 [DEPOD, SIGNOR; PMID 21262974]
143. Phosphorylation at Tyr877 by SRC [PhosphoSite, REACH, Sparser; PMID 11250711, 30884851]; ERBB2 [HPRD, PhosphoSite, RLIMS-P, phosphoELM; PMID 21499296]; DUSP3 [SIGNOR; PMID 21262974]; FYN [PhosphoSite, REACH; PMID 21499296]; YES1 [PhosphoSite]
144. Phosphorylation at Thr900 by PRKAA1 [PhosphoSite]
145. Phosphorylation at Tyr993 by ERBB2 [KEA; PMID 11500516, 1706616]
146. Dephosphorylation at Tyr1023 by PTPN11 [SIGNOR; PMID 32024694]
147. Phosphorylation at Tyr1023 by ERBB2 [HPRD, KEA, PhosphoSite, SIGNOR; PMID 11500516, 16729043, 1706616]; PTPN11 [SIGNOR; PMID 32024694]
148. Phosphorylation at Tyr1109 by ERBB2 [KEA; PMID 10372802, 11500516, 1706616]
149. Dephosphorylation at Tyr1112 by PTPN18 [SIGNOR; PMID 25081058]
150. Phosphorylation at Tyr1112 by ERBB2 [PhosphoSite, RLIMS-P, SIGNOR, Sparser, phosphoELM; PMID 1706616, 18426980, 34025398]; PTPN18 [Reactome, SIGNOR; PMID 25081058]
151. Phosphorylation at Tyr1139 by ERBB2 [HPRD, KEA, PhosphoSite, RLIMS-P, SIGNOR, phosphoELM; PMID 10372802, 11500516, 11940572, 16729043, 1706616, 23027125]
152. Phosphorylation at Thr1142 by CAMK2A [KEA; PMID 8700533]
153. Phosphorylation at Tyr1166 by ERBB2 [KEA; PMID 11500516]
154. Phosphorylation at Thr1172 by CAMK2A [KEA, PhosphoSite, phosphoELM; PMID 8700533]
155. Phosphorylation at Tyr1191 by ERBB2 [KEA; PMID 11500516, 1706616]
156. Phosphorylation at Tyr1192 by ERBB2 [KEA; PMID 10372802, 11500516, 1706616]
157. Dephosphorylation at Tyr1196 by PTPN18 [SIGNOR; PMID 25081058]; PTPN12 [SIGNOR; PMID 29330094]
158. Phosphorylation at Tyr1196 by ERBB2 [HPRD, KEA, PhosphoSite, RLIMS-P, SIGNOR, phosphoELM; PMID 11500516, 15156151, 27531070]; PTPN18 [Reactome, SIGNOR; PMID 25081058]
159. Dephosphorylation at Tyr1218 by ACP3 [HPRD; PMID 10851066, 11067847, 9705354]
160. Phosphorylation at Tyr1218 by ERBB2 [HPRD, KEA; PMID 11500516, 17389395, 17426253, 12354693, 16843263, 1706616, 17081983]; EGFR [HPRD, KEA; PMID 11500516, 17389395, 17426253, 12354693, 1706616, 17081983]
161. Dephosphorylation at Tyr1221 by DUSP3 [DEPOD, SIGNOR; PMID 21262974]
162. Phosphorylation at Tyr1221 by ERBB2 [HPRD, KEA, PhosphoSite, SIGNOR, phosphoELM; PMID 11500516, 15695410, 1706616]; DUSP3 [SIGNOR; PMID 21262974]
163. Phosphorylation at Tyr1222 by ERBB2 [HPRD, KEA, PhosphoSite, RLIMS-P, SIGNOR, phosphoELM; PMID 10372802, 11500516, 15156151, 16729043, 1706616, 25889497]
164. Dephosphorylation at Tyr1248 by ACP3 [HPRD; PMID 10851066, 11067847, 9705354]; PTPRO [SIGNOR; PMID 27345410]; PTPN18 [SIGNOR; PMID 25081058]; PTPRG [SIGNOR; PMID 25624455]
165. Phosphorylation at Tyr1248 by ERBB2 [HPRD, KEA, PhosphoSite, REACH, RLIMS-P, SIGNOR, phosphoELM; PMID 12354693, 1706616, 17389395, 17426253, 11500516, 11940572, 16843263, 17081983, 10585492, 12966413, 19082476, 19094209, 21712485, 24801752, 25892239, 27345410, 27519953, 31752936, 7624146]; EGFR [BEL-Large-Corpus, HPRD, KEA, PhosphoSite, RLIMS-P, SIGNOR, phosphoELM; PMID 12354693, 1706616, 17389395, 17426253, 11500516, 17081983, 15951569, 24355130]; PTPN18 [Reactome, SIGNOR; PMID 25081058]; PTPRG [SIGNOR; PMID 25624455]
166. Binding partners, no direction known: CD44 [HINT, KEGG; PMID 17092940]; DLG2 [CA1, Cui2007, Wang; PMID 10725395]; DLG3 [CA1, Cui2007, Wang; PMID 10725395]; EZR [HINT, Lit-BM-17; PMID 24658140, 27029001]; HES1 [KEGG]; HEY1 [KEGG]; IQGAP1 [InnateDB, IntAct; PMID 21724847]; ITGA6 [NetPath, Wang; PMID 11331299]; OSMR [BioGRID, Lit-BM-17; PMID 11821958, 25241761]; PIK3C2A [HPRD, SPIKE; PMID 10805725, 17145710]; PTK6 [HINT, IntAct, Lit-BM-17; PMID 18719096, 22973453, 20700126]; RABGAP1L [KEGG]; RABGAP1L [KEGG]; SH2D5 [DOMINO, SPIKE; PMID 16273093]

Intercellular roles and location: adhesion, cell adhesion, cell surface, cell surface ligand, extracellular, intracellular, plasma membrane, plasma membrane transmembrane, receptor, transmembrane, transmembrane predicted
SIGNOR pathways: Colorectal Carcinoma; GPCR_CRC
NetPath pathways: Alpha6 Beta4 Integrin; Epidermal growth factor receptor (EGFR); Interleukin-6 (IL-6); Leptin; Oncostatin-M (OSM); Prolactin; Tumor necrosis factor (TNF) alpha
SignaLink pathways: Receptor tyrosine kinase